SPRR1A: innate immunity interactions
Curated in InnateDB. Organism: Homo sapiens.

- RNF2 (RING1B) physically associates with SPRR1A (physical association). anti bait coimmunoprecipitation, epithelial cell, prostate gland, PMID 24457600